Organism: Chromohalobacter israelensis (strain ATCC BAA-138 / DSM 3043 / CIP 106854 / NCIMB 13768 / 1H11) (Chromohalobacter salexigens)

Member: Phosphatidylglycerol--prolipoprotein diacylglyceryl transferase, gene lgt (Csal_2573), UniProt Q1QUD8, EC 2.5.1.145
  L-cysteinyl-[prolipoprotein] + a 1,2-diacyl-sn-glycero-3-phospho-(1'-sn-glycerol) = an S-1,2-diacyl-sn-glyceryl-L-cysteinyl-[prolipoprotein] + sn-glycerol 1-phosphate + H(+) [RHEA:56712]
  Location: Cell inner membrane; Multi-pass membrane protein
  Evidence for the pathway: by sequence model

Pathway: lipoprotein biosynthesis (diacylglyceryl transfer) (protein modification) in Chromohalobacter israelensis (strain ATCC BAA-138 / DSM 3043 / CIP 106854 / NCIMB 13768 / 1H11) (Chromohalobacter salexigens).
